Text mining of the figure suggests these Homo sapiens genes: LYN, TRAF2, TRAF1, TRAF3, TRAF5, SYK, CTNNB1, TRADD

Caption: Signaling pathways in T/NK-cell proliferation. NF-κB pathway in EBV-positive T-cell lymphoma: a diagrammatic depiction of the pathogenesis and molecular mechanisms associated with progression from hemophagocytic lymphohistiocytosis (HLH) to chronic active disease or T-cell lymphoma in Epstein–Barr virus (EBV)-infected T cells. EBV latent membrane protein-1 (LMP-1) upregulates tumor necrosis factor-α (TNF-α) via TNF receptor (TNFR) associated factors (TRAF)/nuclear factor-κB (NF-κB) signals on one hand to kill bystander lymphoid cells and downregulates TNFR-1 on the other hand to suppress the apoptotic signaling pathway, thus conferring survival from TNF-α-induced apoptosis on LMP-1-expressing T cells.
Paper: Epstein–Barr virus-positive T/NK-cell lymphoproliferative disorders. Qingqing Cai, et al. Exp Mol Med. 2015 Jan;47(1):e133. PMC4314580, F2
Pathway figure: Signaling pathways in T/NK-cell proliferation
